Dimethylallyl diphosphate biosynthesis in Bacillus subtilis (strain 168)

Class: Isoprenoid biosynthesis

Sub-pathway: dimethylallyl diphosphate from (2E)-4-hydroxy-3-methylbutenyl diphosphate
Step 1 of 1: 4-hydroxy-3-methylbut-2-enyl diphosphate reductase, gene ispH (BSU25160), UniProt P54473, EC 1.17.7.4
  isopentenyl diphosphate + 2 oxidized [2Fe-2S]-[ferredoxin] + H2O = (2E)-4-hydroxy-3-methylbut-2-enyl diphosphate + 2 reduced [2Fe-2S]-[ferredoxin] + 2 H(+) [RHEA:24488]
  dimethylallyl diphosphate + 2 oxidized [2Fe-2S]-[ferredoxin] + H2O = (2E)-4-hydroxy-3-methylbut-2-enyl diphosphate + 2 reduced [2Fe-2S]-[ferredoxin] + 2 H(+) [RHEA:24825]
  Cofactors: [4Fe-4S] cluster
  Evidence for the pathway: by sequence model
